triacontanal (cpd24944) in ModelSEED biochemistry

formula C30H60O, charge 0, mass 436.0; SMILES CCCCCCCCCCCCCCCCCCCCCCCCCCCCCC=O; InChIKey CGNVIRPGBUXJES-UHFFFAOYSA-N

MetaCyc CPD-7888

Formed in:
- NADP + 1-Triacontanol <=> NADPH + H+ + triacontanal (rxn36141, EC 1.1.1.71)
- NAD + 1-Triacontanol <=> NADH + H+ + triacontanal (rxn36142, EC 1.1.1.71)
- O2 + 1-Triacontanol => H2O2 + triacontanal (rxn37775)
Consumed in:
- H2O + NAD + triacontanal => NADH + 2 H+ + melissate (rxn19114, EC 1.2.1.5)
- H+ + triacontanal <=> CO + Nonacosane (rxn28936)
- H2O + NADP + triacontanal => NADPH + 2 H+ + melissate (rxn36532, EC 1.2.1.5)